# ycgFG

Organism: Bacillus subtilis 168
Source: DBTBS 4.1

Genes
Genes Synonyms Direction Genome position Function COG ID
ycgF
+ 334630..335259 COG1280E
ycgG
+ 335329..336090 COG3403S

Operon evidence: downstream gene ycgH is in the opposite direction; no experimental evidence that ycgF and ycgG are in the same operon
Reference: Eichenberger P, et al. (2003)
Comments: Northern blotting results in BSORF show a ycgEFG and a ycgG transcript.

Promoters

Binding factor Regulation Location Absolute position Binding seq.(cis-element) Experimental evidence
SigE Promoter -37:+9 334563..334608 TTGTGCATAGCTTGGCCCGTTCCCGAATAAATTGTACAAGTTACAT Eichenberger P, et al. (2003): AR, 5'-RACE-PCR
SpoIIID Negative ND ND ND Eichenberger P, et al. (2004): GS AR

Terminator

Terminator sequence Absolute position Position from stop codon Free energy [kcal/mol] Downstream of
CTGGCAGGGCGATCTTTATGACCCTGCTTTTTTTGATAGATC
     >>>>>>       <<<<<<<
336104..336123
14..33
-7.9
ycgG
